# KCNMA1-LRRC26 complex

Organism: Homo sapiens
Source: CORUM
Cell line: HEK293 cells
Purification: coimmunoprecipitation
Reference: PMID 20613726

Subunits (2):
- LRRC26 (leucine rich repeat containing 26): Leucine-rich repeat-containing protein 26
- KCNMA1 (potassium calcium-activated channel subfamily M alpha 1): Calcium-activated potassium channel subunit alpha-1
